Inhibition, Mitochondrial fatty acid beta-oxidation leads to Accumulation, Fatty acid
Key event relationship 475, AOP-Wiki
Upstream event: Inhibition, Mitochondrial fatty acid beta-oxidation
Downstream event: Accumulation, Fatty acid

Part of:
- AhR activation leading to hepatic steatosis (AOP 57)
- NR1I3 (CAR) suppression leading to hepatic steatosis (AOP 58)